ascorbate glutathione cycle

Organisms with evidence: Arabidopsis thaliana col, Brassica rapa, Cucumis sativus, Cucurbita pepo medullosa, Euglena, Pisum sativum, Solanum tuberosum, Spinacia oleracea
Source: MetaCyc

Identifier: PWY-2261
Synonyms: hydrogen peroxide detoxification
Pathway class: Reactive Oxygen Species Degradation
Expected taxonomic range: Euglenozoa; Viridiplantae; Cyanobacteriota
References: PMID 12954611, 12223704, 15012235, 11997377

Summary:
Many metabolic processes, including respiration, photosynthetic electron transport and oxidation of glycolate in photorespiration, generate reactive oxygen species such as singleton oxygen and hydrogen peroxide. For example, the univalent reduction of dioxygen in illuminated chloroplasts produces superoxide anion radicals, which are disproportionate to hydrogen peroxide and dioxygen by the superoxide dismutase enzyme, contained in the stroma and lumen. These highly reactive compounds can damage membrane lipids and certain enzymes and thus interrupt cell function.

The ascorbate-glutathione cycle performs the scavenging of hydrogen peroxide. In this cycle, L-ascorbate and glutathione transfer reducing power from NADPH to hydrogen peroxide, reducing it to water. The reduction of hydrogen peroxide is catalyzed by L-ascorbate peroxidase (cytosolic), in a reaction that generates monodehydroascorbate radical, a radical that can be reduced to ascorbate by monodehydroascorbate reductase. If not reduced rapidly, monodehydroascorbate is disproportionated into L-ascorbate and L-dehydro-ascorbate, and the latter is reduced back to L-ascorbate by dehydroascorbate reductase using glutathione as the reducing agent. The oxidized glutathione is reduced by glutathione reductase using NADPH (see glutathione redox reactions II).

The ascorbate-glutathione cycle presents in at least four different subcellular locations including the cytosol, chloroplast, mitochondrion and peroxisome. Studies of the Arabidopsis enzymes of the pathway show that the same set of enzymes, including L-ascorbate peroxidase (cytosolic), monodehydroascorbate reductase and glutathione reductase, are dual targeted to chloroplast and mitochondrion [PMID 12954611]. Ascorbate peroxidase is in fact the major peroxidase in spinach leaves.

A similar scavenging system appears to operate in several species of cyanobacteria and Euglena.

Reactions in order:
1. 2 L-ascorbate + hydrogen peroxide + 2 H+ => 2 monodehydroascorbate radical + 2 H2O (EC 1.11.1.11; RXN-3521)
   enzyme: L-ascorbate peroxidase, gene not recorded (protein L-ascorbate peroxidase (cytosolic))
   enzyme: ascorbate peroxidase, gene not recorded; inhibited by azide, hydrogen cyanide
   enzyme: L-ascorbate peroxidase [Spinacia oleracea], encoded by APXT (Q7DN73); located in chloroplast thylakoid
   enzyme: ascorbate peroxidase, gene not recorded; inhibited by mersalyl acid, p-hydroxymercuribenzoate
   enzyme: L-ascorbate peroxidase (cytosolic) [Spinacia oleracea], encoded by APX1; located in cytoplasm
   follows step 2, 4
2. 2 monodehydroascorbate radical + NAD(P)H => 2 L-ascorbate + NAD(P)+ + H+ (EC 1.6.5.-; RXN-3522)
   enzyme: monodehydroascorbate reductase, gene not recorded; inhibited by p-chloromercuribenzoate, 5,5'-dithio-bis-2-nitrobenzoate
   enzyme: monodehydroascorbate reductase, gene not recorded; cofactors: FAD; inhibited by dicoumarol (competitive)
   enzyme: NADPH-monodehydroascorbate reductase [Rattus norvegicus], encoded by Txnrd1 (O89049); activated by L-selenocysteine; inhibited by aurothioglucose
3. 2 monodehydroascorbate radical => L-ascorbate + L-dehydro-ascorbate + 2 H+ (RXN-3523; spontaneous)
   follows step 1
4. L-dehydro-ascorbate + 2 glutathione => L-ascorbate + glutathione disulfide (EC 1.8.5.1; 1.8.5.1-RXN)
   enzyme: dehydroascorbate reductase [Homo sapiens], encoded by GSTO1 (P78417), GLRX (P35754)
   enzyme: dehydroascorbate reductase [Bos taurus], encoded by P4HB (P05307)
   enzyme: dehydroascorbate reductase, gene not recorded; inhibited by (indol-3-yl)acetate

Genes (6): APXT, APX1, Txnrd1, GSTO1, GLRX, P4HB
